alpha-galactan degradation locus of Lactobacillus plantarum (PUL0561)
============================================================

Experimentally studied polysaccharide utilization locus (dbCAN-PUL).
Substrate: alpha-galactan
Direction: degradation
Organism: Lactobacillus plantarum
Genome: NC_004567.2, 3100330-3091774
Loci: lp_3483-lp_3487
Evidence: clone and expression, enzyme activity assay
PMID: 12406739
CAZyme families: GH2,GH36
Paper: Characterization of the melA locus for alpha-galactosidase in Lactobacillus plantarum. 12406739, Appl Environ Microbiol. 2002 Nov;68(11):5464-71. doi: 10.1128/aem.68.11.5464-5471.2002.

Alpha-galactosides are abundant sugars in legumes such as soy. Because of the lack of alpha-galactosidase (alpha-Gal) in the digestive tract, humans are unable to digest these sugars, which consequently induce flatulence. To develop the consumption of the otherwise highly nutritional soy products, the use of exogenous alpha-Gal is promising. In this framework, we characterized the melA gene for alpha-Gal in Lactobacillus plantarum. The melA gene encodes a cytoplasmic 84-kDa protein whose enzymatically active form occurs as oligomers. The melA gene was cloned and expressed in Escherichia coli, yielding an active alpha-Gal. We show that melA is transcribed from its own promoter, yielding a monocistronic mRNA, and that it is regulated at the transcriptional level, i.e., it is induced by melibiose but is not totally repressed by glucose. Posttranscriptional regulation by the carbon source could also occur. Upstream of melA, a putative galactoside transporter, designated RafP, was identified that shows high homology to LacS, the unique transporter for both alpha- and beta-galactosides in Streptococcus thermophilus. rafP is also expressed as a monocistronic mRNA. Downstream of melA, the lacL and lacM genes were identified that encode a heterodimeric beta-galactosidase. A putative galM gene identified in the same cluster suggests the presence of a galactose operon. These results indicate that the genes involved in galactoside catabolism are clustered in L. plantarum ATCC 8014. This first genetic characterization of melA and of its putative associated transporter, rafP, in a lactobacillus opens doors to various applications both in the manufacture of soy-derived products and in probiotic and nutraceutical issues.

Genes in order:

LP_RS14565, 7-1035 (+): galactose mutarotase
LP_RS14560, 1363-3321 (+): transporter, TC 2.A.2.2.1
LP_RS14555, 3418-5634 (+): CAZyme, GH36
LP_RS14550, 5734-6693 (-): beta-galactosidase
LP_RS14545, 6677-8557 (-): CAZyme, GH2